Tricarboxylic acid cycle in Pseudomonas fluorescens

Class: Carbohydrate metabolism

Sub-pathway: oxaloacetate from (S)-malate (quinone route)
Step 1 of 1: Probable malate:quinone oxidoreductase, gene mqo, UniProt Q9S3Q5, EC 1.1.5.4
  (S)-malate + a quinone = a quinol + oxaloacetate [RHEA:46012]
  Cofactors: FAD
  Evidence for the pathway: by sequence model
